Ferroptosis regulation by lipid metabolism, amino acid metabolism, and the p62-Keap1-Nrf2 pathway
Research progress of ferroptosis in acute kidney injury. Lin Zhang, et al. Front Cell Dev Biol. 2025;13(NA). PMC12237994, F2

Mechanisms of ferroptosis regulation by lipid metabolism, amino acid metabolism, and the p62-Keap1-Nrf2 pathway. Under the combined catalytic action of ACSL4, LPCAT3, and LOX, PUFAs generate peroxides that trigger free radical chain reactions and accelerate ferroptosis. The System Xc−-GSH-GPX4 metabolic axis, which is formed during amino acid metabolism, is a crucial pathway for regulating ferroptosis. Additionally, Nrf2 maintains cellular redox balance and protects against ferroptosis by activating gene expression through AREs. PUFA, Polyunsaturated fatty acids; PUFA-COA, Acyl-CoA derivatives; PUFA-PE, Phosphatidylethanolamine; PLOOH, Lipid peroxides; PLOH, Corresponding alcohols of lipid peroxides; ACSL4, Long-chain acyl-CoA synthetase member 4; LPCAT3, Lysolipid acyltransferase 3; LOXs, Lipoxygenases; GPX4, Glutathione peroxidase 4; System Xc−, Cystine/glutamate antiporter; SLC7A11, Solute carrier family seven member 11; SLC3A2, Solute carrier family 3 member; Glu, Glutamate; GSH, Reduced glutathione; GSSG, Oxidized glutathione; Lipid ROS, Lipid reactive oxygen species; Nrf2, Nuclear factor erythroid 2-related factor; KEAP1, Kelch-like ECH-associated protein 1; P62, Sequestosome 1 (SQSTM1); AREs, Antioxidant response elements; HO-1, Heme oxygenase-1; FTH1, Ferritin heavy chain 1

Possible Homo sapiens genes, matched automatically to the figure's text: ACSL4, KEAP1, LPCAT3, FTH1, GPX4
